Organism: Homo sapiens
Category: Protein Pathway

Summary
Protein synthesis is an essential life process that builds the important large amino acid macromolecules that function as enzymes, antibodies, and cellular structural components. Although synthesis begins with the transcription of DNA into RNA, this pathway depicts the reactions that occur during translation. Transcribed messenger RNA (mRNA), which contains the genetic code to direct protein synthesis, is transported out of the nucleus and becomes bound to ribosomes in the cytoplasm or endoplasmic reticulum. The amino acids required to assemble polypeptide chains are delivered to the ribosomes using transfer RNA (tRNA). Each tRNA molecule has both a binding site for a specific amino acid and a three-nucleotide sequence called the anticodon that forms three complementary base pairs with an mRNA codon. Charging or loading the appropriate amino acid onto its tRNA is carried out by an aminoacyl-tRNA synthetase (aaRS or ARS), also called tRNA-ligase. This enzyme catalyzes the esterification of an amino acid to one of all its compatible tRNAs to form an aminoacyl-tRNA. Each of the twenty amino acids has a corresponding aa-tRNA made by a specific aminoacyl-tRNA synthetase. Ribosomes match the anticodons of the charged tRNA molecules with successive codons of the mRNA. After a match is found, the ribosome transfers the amino acid from the matching tRNA onto the growing peptide chain via a reaction termed peptide condensation, and the tRNAs, no longer carrying amino acids, are released.

Proteins
60S ribosomal protein L10 (RPL10, P27635); 60S ribosomal protein L10a (RPL10A, P62906); 60S ribosomal protein L11 (RPL11, P62913); 60S ribosomal protein L12 (RPL12, P30050); 60S ribosomal protein L13 (RPL13, P26373); 60S ribosomal protein L13a (RPL13A, P40429); 60S ribosomal protein L14 (RPL14, P50914); 60S ribosomal protein L15 (RPL15, P61313); 60S ribosomal protein L17 (RPL17, P18621); 60S ribosomal protein L18 (RPL18, Q07020); 60S ribosomal protein L18a (RPL18A, Q02543); 60S ribosomal protein L19 (RPL19, P84098); 60S ribosomal protein L21 (RPL21, P46778); 60S ribosomal protein L23 (RPL23, P62829); 60S ribosomal protein L23a (RPL23A, P62750); 60S ribosomal protein L24 (RPL24, P83731); 60S ribosomal protein L26 (RPL26, P61254); 60S ribosomal protein L27 (RPL27, P61353); 60S ribosomal protein L27a (RPL27A, P46776); 60S ribosomal protein L28 (RPL28, P46779); 60S ribosomal protein L3 (RPL3, P39023); 60S ribosomal protein L30 (RPL30, P62888); 60S ribosomal protein L31 (RPL31, P62899); 60S ribosomal protein L32 (RPL32, P62910); Leucine--tRNA ligase, cytoplasmic (LARS1, Q9P2J5); 60S ribosomal protein L34 (RPL34, P49207); 60S ribosomal protein L35 (RPL35, P42766); 60S ribosomal protein L41 (RPL41, P62945); 60S ribosomal protein L5 (RPL5, P46777); 60S ribosomal protein L6 (RPL6, Q02878); 60S ribosomal protein L35a (RPL35A, P18077); 60S ribosomal protein L36 (RPL36, Q9Y3U8); 60S ribosomal protein L36a (RPL36A, P83881); 60S ribosomal protein L37 (RPL37, P61927); 60S ribosomal protein L37a (RPL37A, P61513); 60S ribosomal protein L38 (RPL38, P63173); 60S ribosomal protein L39 (RPL39, P62891); 60S ribosomal protein L4 (RPL4, P36578); Ubiquitin-60S ribosomal protein L40 (UBA52, P62987); 60S ribosomal protein L7 (RPL7, P18124); 60S ribosomal protein L7a (RPL7A, P62424); 60S ribosomal protein L8 (RPL8, P62917); 60S ribosomal protein L9 (RPL9, P32969); 60S acidic ribosomal protein P0 (RPLP0, P05388); 60S acidic ribosomal protein P1 (RPLP1, P05386); 60S acidic ribosomal protein P2 (RPLP2, P05387); 40S ribosomal protein S13 (RPS13, P62277); 40S ribosomal protein S12 (RPS12, P25398); 40S ribosomal protein S11 (RPS11, P62280); 40S ribosomal protein S10 (RPS10, P46783); 40S ribosomal protein S30 (FAU, P62861); 40S ribosomal protein S16 (RPS16, P62249); 40S ribosomal protein S15a (RPS15A, P62244); 40S ribosomal protein S15 (RPS15, P62841); 40S ribosomal protein S14 (RPS14, P62263); 40S ribosomal protein S23 (RPS23, P62266); 40S ribosomal protein S27 (RPS27, P42677); 40S ribosomal protein S21 (RPS21, P63220); 40S ribosomal protein S20 (RPS20, P60866); 40S ribosomal protein S2 (RPS2, P15880); 40S ribosomal protein S19 (RPS19, P39019); 40S ribosomal protein S18 (RPS18, P62269); 40S ribosomal protein S17 (RPS17, P08708); 40S ribosomal protein S26 (RPS26, P62854); 40S ribosomal protein S25 (RPS25, P62851); 40S ribosomal protein S24 (RPS24, P62847); 40S ribosomal protein S6 (RPS6, P62753); 40S ribosomal protein S5 (RPS5, P46782); Receptor of activated protein C kinase 1 (RACK1, P63244); 40S ribosomal protein S4, X isoform (RPS4X, P62701); 40S ribosomal protein S3a (RPS3A, P61247); 40S ribosomal protein S3 (RPS3, P23396); 40S ribosomal protein S29 (RPS29, P62273); 40S ribosomal protein S28 (RPS28, P62857); 60S ribosomal protein L29 (RPL29, P47914); 60S ribosomal protein L22 (RPL22, P35268); 40S ribosomal protein S8 (RPS8, P62241); 40S ribosomal protein S7 (RPS7, P62081); 40S ribosomal protein SA (RPSA, P08865); 40S ribosomal protein S9 (RPS9, P46781)

Metabolites
Adenosine monophosphate; Adenosine triphosphate; L-Leucine; Pyrophosphate

Reactions
1. Adenosine triphosphate + tRNA(Leu) + L-Leucine => Adenosine monophosphate + L-Leucyl-tRNA(Leu) + Pyrophosphate; catalyst: Leucine--tRNA ligase, cytoplasmic (LARS1); in Cytoplasm
2. L-Leucyl-tRNA(Leu) + Large 60S Ribosomal Subunit (Homo sapiens)_Small 40S Ribosomal Subunit (Homo sapiens)_mRNA (RPL28, RPL23, RPL37A, RPL10, RPLP2, RPL27, RPL30, RPL13, RPL36A, RPL17, RPLP0, RPL11, RPL29, RPL6, RPL23A, RPL12, RPL4, RPL41, RPL8, RPL19, RPL14, RPL35A, RPL10A, RPL13A, RPL38, RPL5, RPL7, RPL15, RPL3, RPLP1, RPL31, RPL34, RPL26, RPL18, RPL37, RPL9, RPL18A, RPL22, RPL36, RPL24, UBA52, RPL35, RPL32, RPL21, RPL7A, RPL27A, RPL39, RACK1, RPS6, RPS8, RPS20, RPS27, FAU, RPS11, RPS23, RPS29, RPS15A, RPS17, RPS26, RPS3, RPS14, RPS12, RPS19, RPSA, RPS24, RPS4X, RPS7, RPS16, RPS28, RPS15, RPS9, RPS10, RPS21, RPS13, RPS3A, RPS18, RPS5, RPS2, RPS25) => L-Leucyl-tRNA(Leu)_Large 60S Ribosomal Subunit (Homo sapiens)_Small 40S Ribosomal Subunit (Homo sapiens)_mRNA (RPL28, RPL23, RPL37A, RPL10, RPLP2, RPL27, RPL30, RPL13, RPL36A, RPL17, RPLP0, RPL11, RPL29, RPL6, RPL23A, RPL12, RPL4, RPL41, RPL8, RPL19, RPL14, RPL35A, RPL10A, RPL13A, RPL38, RPL5, RPL7, RPL15, RPL3, RPLP1, RPL31, RPL34, RPL26, RPL18, RPL37, RPL9, RPL18A, RPL22, RPL36, RPL24, UBA52, RPL35, RPL32, RPL21, RPL7A, RPL27A, RPL39, RACK1, RPS6, RPS8, RPS20, RPS27, FAU, RPS11, RPS23, RPS29, RPS15A, RPS17, RPS26, RPS3, RPS14, RPS12, RPS19, RPSA, RPS24, RPS4X, RPS7, RPS16, RPS28, RPS15, RPS9, RPS10, RPS21, RPS13, RPS3A, RPS18, RPS5, RPS2, RPS25); in Cytoplasm

Linked pathways
Leucine Biosynthesis via L-Leucine

References
PMID 19426743, PMID 12962325, PMID 8706699, PMID 22607940, PMID 10718198, PMID 14702039, PMID 15461802, PMID 10591208, PMID 8268230, PMID 11875025, PMID 7772601

Pathway: Protein Synthesis: Leucine (SMP0111873, PW112931)